PECAM1 (Homo sapiens): relations recorded in PhosphoSitePlus

PECAM1 has its phosphorylation controlled by FYN [PMID 9298995, 9312087, 9624175, 10704309, 10858437, 11254359 and 24 more]; LCK [PMID 9298995, 9312087, 9624175, 10704309, 10858437, 11254359 and 24 more].